Pathway figure: Key signaling molecules in angiogenesis
Paper: Relapse of pathological angiogenesis: functional role of the basement membrane and potential treatment strategies. Anthony Mukwaya, et al. Exp Mol Med. 2021 Feb;53(2):189-201. PMC8080572, F1
Automatic matches of the figure's words to Homo sapiens gene names (unchecked): VEGFA, VEGFB, PIGF, NRP2, NRP1, VEGFC, PDGFRB, PDGFB
Automatic matches of the figure's words to Mus musculus gene names (unchecked): Vegfa, Pigf, Nrp2, Nrp1, tip, Pdgfrb, Pdgfb, Tgfbr2

Caption: a Simplified schematic illustration of the VEGF family ligands VEGF-A, -B, -C, and -D interacting with their receptors VEGR-1, -2 and -3 to drive lymphangiogenesis and angiogenesis. Neuropilin receptors (NRP1 and NRP2) enhance VEGF signaling by acting as coreceptors for VEGFR-1 and VEGFR-2. b Angiogenesis, the growth of new blood vessels from pre-existing vessels, is regulated mainly by the VEGF signaling pathway. Growth factors in the VEGF family, such as VEGF-A, VEGF-C, VEGF-D, and PlGF, as well as other factors, such as the fibroblast growth factor (FGF) family, angiopoietin-1 (Ang-1), and MMPs, are important for the sprouting of new vessels. The newly formed blood vessels are initially leaky but over time undergo maturation characterized by deposition of BM pericyte and mural cell coverage, regulated by pathways such as PDGF-B signaling via PDGFR-B and ANG-1 signaling via Tie2, and TGF-β. Mature blood vessels are maintained in a functional state by factors such as VEGF-B. Under pathological conditions, such as in the tumor microenvironment, these processes are dysregulated, leading to poorly developed vessels that leak fluid and form a disorganized vascular network.
